MNXR198101: reaction in the MetaNetX namespace

Reaction: an alkaline phosphatase (MNXM1562691) + H2O (WATER) = an alkaline phosphatase with the N-terminal L-arginine removed (MNXM1562692) + L-arginine (MNXM739527)
Mass and charge balanced.
EC numbers: 3.4.11

The same reaction in each source database:
- MetaCyc RXN0-3261: an alkaline phosphatase + H2O => L-arginine + an alkaline phosphatase with the N-terminal L-arginine removed
